Eukaryotic translation initiation factor 2-alpha kinase 1 (gene EIF2AK1, UniProt Q9BQI3, HMDBP08644, locus 7p22); also called HCR, Heme-controlled repressor, Heme-regulated eukaryotic initiation factor eIF-2-alpha kinase, Heme-regulated inhibitor, Hemin-sensitive initiation factor 2-alpha kinase

Organism: Homo sapiens
EC: 2.7.11.1
General function: Involved in protein serine/threonine kinase activity
Specific function: Mediates down-regulation of protein synthesis in response to various stress conditions by the phosphorylation of EIF2S1 at 'Ser-48' and 'Ser-51'. Protein synthesis is inhibited at the level of initiation
Domains: Pkinase (PF00069)

Associated metabolites:
Heme; Fe2+; Adenosine triphosphate; ADP; Carbon monoxide; Hemin

Gene Ontology:
Function: protein serine/threonine kinase activity; protein kinase activity; atp binding; adenyl ribonucleotide binding; purine nucleoside binding; nucleoside binding; adenyl nucleotide binding; kinase activity; transferase activity, transferring phosphorus-containing groups; transferase activity; binding; catalytic activity
Process: response to stress; response to stimulus; protein amino acid phosphorylation; phosphorylation; metabolic process; phosphate metabolic process; phosphorus metabolic process; cellular metabolic process

References:
PMID 14702039, PMID 15489334, PMID 10931946, PMID 18691976, PMID 17081983, PMID 11230166, PMID 17974005, PMID 17344846, PMID 10718198, PMID 11036079, PMID 11101152, PMID 12391722